17-alpha-Hydroxyprogesterone
Danio rerio, Comparative Toxicogenomics Database, MeSH D019326

Interactions in context:
- 17-alpha-Hydroxyprogesterone inhibits the reaction [[6-fluorotestosterone co-treated with Norgestrel] binds to and results in increased activity of AR protein] (PMID 33049310)
- 17-alpha-Hydroxyprogesterone binds to and results in increased activity of ESR2A protein (PMID 33049310)
- 17-alpha-Hydroxyprogesterone binds to and results in increased activity of ESR2B protein (PMID 33049310)
